Pathway figure: Nitric oxide prevents aortic valve calcification by S-nitrosylation of USP9X to activate NOTCH signaling
Paper: Nitric oxide prevents aortic valve calcification by S-nitrosylation of USP9X to activate NOTCH signaling. Uddalak Majumdar, et al. Sci Adv. 2021 Feb;7(6):eabe3706. PMC7864581, F7
Text mining of the figure suggests these Homo sapiens genes: USP9X, NOTCH1, MIB1, RUNX2, GAPDH

Caption: (A) Immunoblot for USP9X shows significantly reduced S-nitrosylation in aortic valves from adults with moderate (AVD-1 and AVD-2) and moderate-severe (AVD-3 and AVD-4) CAVD when compared to uncalcified aortic valve (Control). S-nitrosylation of GAPDH is also shown. Absence of a band in the ascorbate-negative experiment served as the negative control. Total load shows protein expression in the cell lysates before purification of S-nitrosylated proteins where USP9X, MIB1, and NICD expression is reduced in calcified valves while RUNX2 is increased. GAPDH serves as a loading control. (B) Schematic showing the proposed model where S-nitrosylation of USP9X leads to MIB1 stabilization via deubiquitination, which increases ligand-mediated NOTCH1 activation in neighboring cells and the inhibition of calcification in physiological concentrations of NO. This pathway is abrogated under low concentrations of NO.
